Penicillin-binding proteins

Organism: Bacillus subtilis 168
Source: SubtiWiki functional category

Parent categories: Cellular processes > Cell envelope and cell division > Cell wall synthesis

Genes and their functions:
- dacA (BSU_00100): carboxypeptidase
   product: penicillin-binding protein 5, D-alanyl-D-alanine carboxypeptidase
   reaction: Preferential cleavage: (Ac)(2)-L-Lys-D-Ala-|-D-Ala (according to UniProt)
   localization: secreted (according to Swiss-Prot); membrane associated [PMID 18763711]; during vegetative growth: septal, distinct spots at periphery [PMID 14731276]
- dacB (BSU_23190): control of peptide cross-linking in spore peptidoglycan
   product: penicillin-binding protein 5*, D-alanyl-D-alanine carboxypeptidase
   reaction: modifies degree of cross-linking of glycan strands in peptidoglycan [PMID 9864321]; Preferential cleavage: (Ac)(2)-L-Lys-D-Ala-|-D-Ala. Also transpeptidation of peptidyl-alanyl moieties that are N-acyl substituents of D-alanine (according to UniProt)
   localization: cell membrane (according to Swiss-Prot)
- dacC (BSU_18350): carboxypeptidase
   product: penicillin-binding protein 4A, D-alanyl-D-alanine carboxypeptidase
   reaction: cleavage ofD-Ala-D-Ala interpeptide bridges in peptidoglycan [PMID 19758330]; Preferential cleavage: (Ac)(2)-L-Lys-D-Ala-|-D-Ala. Also transpeptidation of peptidyl-alanyl moieties that are N-acyl substituents of D-alanine (according to UniProt)
   localization: during vegetative growth: distinct foci and bands at cell periphery [PMID 14731276]; secreted, may be anchored in the membrane via a C-terminal amphiphatic alpha helix [PMID 9733705]
- dacF (BSU_23480): control of peptide cross-linking in spore peptidoglycan
   product: penicillin-binding protein I, D-alanyl-D-alanine carboxypeptidase
   reaction: modifies degree of cross-linking of glycan strands in peptidoglycan [PMID 9864321]; Preferential cleavage: (Ac)(2)-L-Lys-D-Ala-|-D-Ala. Also transpeptidation of peptidyl-alanyl moieties that are N-acyl substituents of D-alanine (according to UniProt)
   localization: secreted (via signal peptide) (according to UniProt)
- pbpA (BSU_25000): formation of a rod-shaped peptidoglycan cell wall, spore outgrowth
   product: penicillin-binding protein PBP 2A
   reaction: required for cell wall synthesis during cell elongation [PMID 12896990]; driver of mreB dynamics [PMID 21636744, 21636745]; transpeptidase activity [PMID 33709487]
   localization: extracellular (signal peptide) [PMID 18957862]; during vegetative growth: evenly distributed along the membrane [PMID 14731276]; localization depends on the availability of peptidoglyan precursors (lipid II) [PMID 23895585]
- pbpB (BSU_15160): septation, cell division
   product: penicillin-binding protein 2B, member of the divisome
   reaction: septal cell wall synthesis (this function can be taken over by PBP3) [PMID 28792086]; assembly of the cell division complex (this is the reason for PbpB essentiality) [PMID 28792086]
   localization: cell membrane [PMID 23869552, 20870765]; localizes to the division site, this depends on ftsW [PMID 27895631, 23895585]; extracellular (signal peptide) [PMID 18957862]; localizes to the sporulation septum during sporulation [PMID 15758244]; during vegetative growth: septal [PMID 14731276]
   essential: yes
- pbpC (BSU_04140): unknown
   product: class B penicillin-binding protein 3
   reaction: cross-linking of glycan chains [PMID 28792086]
   localization: mid cell localization (divisome), this depends on FtsZ and PBP2A [PMID 28792086]; extracellular (signal peptide) [PMID 18957862]; during vegetative growth: distinct foci and bands at cell periphery [PMID 14731276]; localizes as patches in single cells and concentrates as a ring at the septum and the division site during the cell growth cycle [PMID 32155044]
- pbpD (BSU_31490): bifunctional glucosyltransferase/ transpeptidase
   product: penicillin-binding protein 4
   reaction: highly active transpeptidase, responsible for about 50% of D-amino acid incorporation [PMID 26499795]; [GlcNAc-(1→4)-Mur2Ac(oyl-L-Ala-γ-D-Glu-L-Lys-D-Ala-D-Ala)](n)-diphospho-di-trans,octa-cis-undecaprenol + β-D-GlcNAc-(1→4)-Mur2Ac(oyl-L-Ala-γ-D-Glu-L-Lys-D-Ala-D-Ala)-diphospho-di-trans,octa-cis-undecaprenol => [GlcNAc-(1→4)-Mur2Ac(oyl-L-Ala-γ-D-Glu-L-Lys-D-Ala-D-Ala)](n+1)-diphospho-di-trans-octa-cis-undecaprenol + di-trans,octa-cis-undecaprenyl diphosphate + H+ (according to UniProt); Preferential cleavage: (Ac)(2)-L-Lys-D-Ala-|-D-Ala. Also transpeptidation of peptidyl-alanyl moieties that are N-acyl substituents of D-alanine (according to UniProt)
   localization: cell membrane (according to UniProt); during vegetative growth: septal, distinct spots at periphery [PMID 14731276]
- pbpE (BSU_34440): endopeptidase
   product: penicillin-binding protein PBP 4*
   localization: cell membrane (according to UniProt); distinct foci and bands at cell periphery [PMID 15758244]
- pbpF (BSU_10110): bifunctional glucosyltransferase/ transpeptidase, synthesis of spore peptidoglycan
   product: forespore-specific penicillin-binding protein 2C
   reaction: synthesis of spore peptidoglycan (with pbpG) [PMID 11567005]; [GlcNAc-(1→4)-Mur2Ac(oyl-L-Ala-γ-D-Glu-L-Lys-D-Ala-D-Ala)](n)-diphospho-di-trans,octa-cis-undecaprenol + β-D-GlcNAc-(1→4)-Mur2Ac(oyl-L-Ala-γ-D-Glu-L-Lys-D-Ala-D-Ala)-diphospho-di-trans,octa-cis-undecaprenol = [GlcNAc-(1→4)-Mur2Ac(oyl-L-Ala-γ-D-Glu-L-Lys-D-Ala-D-Ala)](n+1)-diphospho-di-trans-octa-cis-undecaprenol + di-trans,octa-cis-undecaprenyl diphosphate + H+ (according to UniProt); Preferential cleavage: (Ac)(2)-L-Lys-D-Ala-|-D-Ala. Also transpeptidation of peptidyl-alanyl moieties that are N-acyl substituents of D-alanine (according to UniProt)
   localization: cell membrane, the major part is exposed to the outside (according to UniProt); forespore [PMID 15758244]; during vegetative growth: septal, low flourescence at periphery [PMID 14731276]
- pbpG (BSU_37510): bifunctional glucosyltransferase/ transpeptidase, synthesis of spore peptidoglycan, stabilization of septal pore during engulfment
   product: forespore-specific penicillin-binding protein 2d
   reaction: synthesis of spore peptidoglycan (with pbpF) [PMID 11567005]; [GlcNAc-(1→4)-Mur2Ac(oyl-L-Ala-γ-D-Glu-L-Lys-D-Ala-D-Ala)](n)-diphospho-di-trans,octa-cis-undecaprenol + β-D-GlcNAc-(1→4)-Mur2Ac(oyl-L-Ala-γ-D-Glu-L-Lys-D-Ala-D-Ala)-diphospho-di-trans,octa-cis-undecaprenol => [GlcNAc-(1→4)-Mur2Ac(oyl-L-Ala-γ-D-Glu-L-Lys-D-Ala-D-Ala)](n+1)-diphospho-di-trans-octa-cis-undecaprenol + di-trans,octa-cis-undecaprenyl diphosphate + H+ (according to UniProt); Preferential cleavage: (Ac)(2)-L-Lys-D-Ala-|-D-Ala. Also transpeptidation of peptidyl-alanyl moieties that are N-acyl substituents of D-alanine (according to UniProt)
   localization: cell membrane, the major part of the protein is exposed to the outside (according to UniProt); forespore Link to a summary
- pbpH (BSU_13980): formation of a rod-shaped peptidoglycan cell wall
   product: penicillin-binding protein H
   reaction: required for cell wall synthesis during cell elongation [PMID 12896990]; driver of mreB dynamics [PMID 21636744, 21636745]
   localization: during vegetative growth: evenly distributed along the membrane [PMID 14731276]; localization depends on the availability of peptidoglyan precursors (lipid II) [PMID 23895585]
- pbpI (BSU_27310): unknown
   product: penicillin-binding protein 4b
   localization: anchored to the membrane, the major part is exposed to the outside (according to UniProt); during vegetative growth: evenly distributed along the membrane [PMID 14731276]
- pbpX (BSU_16950): endopeptidase
   product: penicillin-binding protein X
   localization: extracellular (signal peptide) [PMID 18957862]; during vegetative growth: septal, low flourescence at periphery [PMID 14731276]; during sporulation: both asymmetric septa and the prespore [PMID 15758244]
- ponA (BSU_22320): bifunctional glucosyltransferase/ transpeptidase, polymerizes and cross-links peptidoglycan
   product: penicillin-binding protein 1A/1B, member of the divisome
   reaction: [GlcNAc-(1→4)-Mur2Ac(oyl-L-Ala-γ-D-Glu-L-Lys-D-Ala-D-Ala)](n)-diphospho-di-trans,octa-cis-undecaprenol + β-D-GlcNAc-(1→4)-Mur2Ac(oyl-L-Ala-γ-D-Glu-L-Lys-D-Ala-D-Ala)-diphospho-di-trans,octa-cis-undecaprenol => [GlcNAc-(1→4)-Mur2Ac(oyl-L-Ala-γ-D-Glu-L-Lys-D-Ala-D-Ala)](n+1)-diphospho-di-trans-octa-cis-undecaprenol + di-trans,octa-cis-undecaprenyl diphosphate + H+ (according to UniProt); Preferential cleavage: (Ac)(2)-L-Lys-D-Ala-|-D-Ala. Also transpeptidation of peptidyl-alanyl moieties that are N-acyl substituents of D-alanine (according to UniProt); contributes to the control of cell diameter (cell diameter increases with PonA levels), acts antogonistically to the Rod complex [PMID 31086310]
   localization: membrane associated [PMID 18763711]; anchored to the membrane, the major part is exposed to the outside (according to UniProt); localizes to the spore septum during sporulation [PMID 15758244, 15262952]; during vegetative growth: septal, low flourescence at periphery [PMID 14731276]; localizes to the vegetative septum [PMID 15262952], this depends on glmR [PMID 21320184]
- spoVD (BSU_15170): synthesis of spore peptidoglycan
   product: penicillin-binding protein (spore cortex)
   reaction: synthesis of spore peptidoglycan [PMID 8289242]; protects spoVE from proteolytic degradation [PMID 20417640]
   effectors: intramolecular disulfide bonds between two Cys residues are reduced by stoA, this is rquired for activity of SpoVD [PMID 19919673]
   localization: intermembrane space that separates forespores from mother cells [PMID 19919673]; outer forespore membrane [PMID 20417640]
